APOA1-AS (Homo sapiens): relations recorded in Comparative Toxicogenomics Database

APOA1-AS is affected by benzo[a]pyrene [PMID 32234424].